MNXR156317: Transport of 21-Hydroxypregnenolone, Diffusion

Reaction: 21-hydroxypregnenolone [side 1] = 21-hydroxypregnenolone [side 2]
Mass and charge balanced. Transport between compartments.

The same reaction in each source database:
- BiGG 21HPRGNLONEt2 (Transport of 21-Hydroxypregnenolone, Diffusion): 21-Hydroxypregnenolone [extracellular] = 21-Hydroxypregnenolone [cytosol]
- BiGG EX_21hprgnlone_e (Exchange of 21-Hydroxypregnenolone): 21-Hydroxypregnenolone [model boundary] = 21-Hydroxypregnenolone [extracellular]
- VMH 21HPRGNLONEt2: 21-Hydroxypregnenolone [cytosol] => 21-Hydroxypregnenolone [extracellular]
